Pathway figure: IGFBP-3 was a predicted target of SAN by bioinformatics analysis
Paper: IGFBP-3 Is the Key Target of Sanguinarine in Promoting Apoptosis in Hepatocellular Carcinoma. Huiwen Wang, et al. Cancer Manag Res. 2020;12:1007-1015. PMC7023858, F3
Possible Homo sapiens genes, matched automatically to the figure's text: LAT, NDUFA13, AR, TP53, IGFBP3

Caption: IGFBP-3 was a predicted target of SAN by bioinformatics analysis. (A) Of 290 potential target genes of SAN, 63 were highly correlated with clinical disease, while 2 genes were related to HCC: TP53 and IGFBP-3. (B) KEGG clustering with an adjusted P value cutoff=0.05 showed that SAN may regulate apoptosis through the TP53/IGFBP-3 signaling pathway.
